Pathway: protoheme biosynthesis
Organism: Streptococcus pneumoniae (strain ATCC BAA-255 / R6)

Class: Porphyrin-containing compound metabolism

Member: Coproporphyrin III ferrochelatase, gene cpfC (spr0914), UniProt Q8DQ04, EC 4.99.1.9
  coproporphyrin III + Fe(2+) => Fe-coproporphyrin III + 2 H(+) [RHEA:49572]
  Location: Cytoplasm
  Function: Involved in coproporphyrin-dependent heme b biosynthesis. Catalyzes the insertion of ferrous iron into coproporphyrin III to form Fe-coproporphyrin III.
  Evidence for the pathway: by sequence model
